RHEA:57508: staphylopine dehydrogenase

Enzyme classification: EC 1.5.1.52, staphylopine dehydrogenase
Equation: staphylopine + NADP(+) + H2O = (2S)-2-amino-4-{[(1R)-1-carboxy-2-(1H-imidazol-4-yl)ethyl]amino}butanoate + pyruvate + NADPH + H(+)
Participants:
- staphylopine [staphylopine(1−)]: CHEBI:141669; formula C13H19N4O6, charge -1; SMILES CC([NH2+][C@@H](CC[NH2+][C@H](Cc1c[nH]cn1)C(=O)[O-])C(=O)[O-])C(=O)[O-]
- NADP(+) [NADP(3−)]: CHEBI:58349; formula C21H25N7O17P3, charge -3; SMILES NC(=O)c1ccc[n+]([C@@H]2O[C@H](COP(=O)([O-])OP(=O)([O-])OC[C@H]3O[C@@H](n4cnc5c(N)ncnc54)[C@H](OP(=O)([O-])[O-])[C@@H]3O)[C@@H](O)[C@H]2O)c1
- H2O [water]: CHEBI:15377; formula H2O, charge 0; SMILES O
- (2S)-2-amino-4-{[(1R)-1-carboxy-2-(1H-imidazol-4-yl)ethyl]amino}butanoate [N-[(3S)-3-amino-3-carboxypropyl]-D-histidine dizwitterion]: CHEBI:141808; formula C10H16N4O4, charge 0; SMILES [NH3+][C@@H](CC[NH2+][C@H](Cc1c[nH]cn1)C(=O)[O-])C(=O)[O-]
- pyruvate: CHEBI:15361; formula C3H3O3, charge -1; SMILES CC(=O)C(=O)[O-]
- NADPH [NADPH(4−)]: CHEBI:57783; formula C21H26N7O17P3, charge -4; SMILES NC(=O)C1=CN([C@@H]2O[C@H](COP(=O)([O-])OP(=O)([O-])OC[C@H]3O[C@@H](n4cnc5c(N)ncnc54)[C@H](OP(=O)([O-])[O-])[C@@H]3O)[C@@H](O)[C@H]2O)C=CC1
- H(+) [hydron]: CHEBI:15378; formula H, charge 1; SMILES [H+]
Reaction SMILES (left to right): CC([NH2+][C@@H](CC[NH2+][C@H](CC1=CNC=N1)C(=O)[O-])C(=O)[O-])C(=O)[O-].NC(=O)C1=CC=C[N+]([C@@H]2O[C@H](COP(=O)([O-])OP(=O)([O-])OC[C@H]3O[C@@H](N4C=NC5=C4N=CN=C5N)[C@H](OP(=O)([O-])[O-])[C@@H]3O)[C@@H](O)[C@H]2O)=C1.[H]O[H]>>[NH3+][C@@H](CC[NH2+][C@H](CC1=CNC=N1)C(=O)[O-])C(=O)[O-].CC(=O)C(=O)[O-].NC(=O)C1=CN([C@@H]2O[C@H](COP(=O)([O-])OP(=O)([O-])OC[C@H]3O[C@@H](N4C=NC5=C4N=CN=C5N)[C@H](OP(=O)([O-])[O-])[C@@H]3O)[C@@H](O)[C@H]2O)C=CC1.[H+]
Status: approved, chemically balanced.
Cross-references: MetaCyc RXN-19816

Enzymes curated in Swiss-Prot (1 proteins, 1 organisms):
- Staphylococcus aureus (strain Mu50 / ATCC 700699): cntM, Staphylopine synthase (A0A0H3JT80; physiological direction right-to-left; experimental; PMID:27230378, PMID:29091735, PMID:29618515)

Literature: PMID:27230378, PMID:29618515
